Dietary methionine can sustain cytosolic redox homeostasis in the mouse liver
Dietary methionine can sustain cytosolic redox homeostasis in the mouse liver. Sofi Eriksson, et al. Nat Commun. 2015;6:6479-6479. PMC4369796, Figure 5

(a) In normal hepatocytes, glucose utilization by the pentose phosphate pathway (blue) yields NADPH, which feeds the GSH and Trx1 systems (yellow). These systems maintain cytosolic redox homeostasis, drive RNR, and reduce L-cystine into cysteine. MTS (red) supplies SAM for methylation reactions and provides an alternative source of cytosolic cysteine, which is used for protein- (green) and GSH-synthesis. (b) Concomitant genetic ablation of GR and TrxR1 (red “Ø”) in TR/GR-null livers uncouples glucose oxidation and NADPH from the major disulfide reduction systems. In this case, MTS uses dietary methionine to provide an alternative source of cytosolic cysteine. This cysteine is sufficient to support protein synthesis and to serve as the sole source of cytosolic disulfide reduction power in TR/GR-null livers without the use of NADPH. (c) Balanced reaction for utilization of two electrons of reducing power in TR/GR-null hepatocytes. Gcl, glutamate-cysteine ligase; Gss, GSH-synthase; PPPi, inorganic triphosphate; X, any methyl- (Me-) acceptor for SAM-dependent methyl transferase activity.
